Caption: The pathway topology proposed in []. We used this model as our true model and generated data based upon it. The black lines with small arrow tips depict the transition between different species in the model like production, degradation or complex formation. The black lines with open circle tips depict the phosphorylation process by kinases. The lines with open triangle tips show activating regulatory interactions whereas lines with blunt ends show deactivating regulatory interactions. The red colored double arrow denotes the post translational regulation of glycerol production by the active phosphorylated Hog1 protein. We did not consider this regulatory interaction in our simplified model. The dotted ellipses in the upper left hand corner indicate the two different upstream activation routes important in our study. Parts of the pathway whose parameters were affected by the choice of the partitioning scheme were highlighted yellow and gray. We explained the changes in the parameters of those regions in our results section. (Figure adopted from [])
Paper: Validation and selection of ODE based systems biology models: how to arrive at more reliable decisions. Dicle Hasdemir, et al. BMC Syst Biol. 2015;9:32. PMC4493957, F1
Pathway figure: The pathway topology proposed in
